Text mining of the figure suggests these Homo sapiens genes: MAPK8, MAPK9, MAPK10, TP53, SHMT2

Caption: A schematic model of the upregulated ROS/JNK/P53 cell apoptosis pathway by hepatic ischemia-reperfusion injury and SHMT2 interference in the mouse liver.
Paper: Downregulating Serine Hydroxymethyltransferase 2 Deteriorates Hepatic Ischemia-Reperfusion Injury through ROS/JNK/P53 Signaling in Mice. Hao Wu, et al. Biomed Res Int. 2019;2019:2712185. PMC6885790, Figure 5
Pathway figure: A schematic model of the upregulated ROS/JNK/P53 cell apoptosis pathway by hepatic ischemia-reperfusion injury and SHMT2 interference in the mouse liver
